The ATP-binding Cassette (ABC) Superfamily (TC 3.A.1) (part 9 of 20)
============================================================

Transporter Classification Database family. Class 3: Primary Active Transporters; subclass 3.A: P-P-bond-hydrolysis-driven transporters. Superfamily: AAA-ATPase Superfamily. 1075 transport systems.

3.A.1.23.2  Putative cobalt (Co2+) porter (Chen and Burne, 2003)FirmicutesCbiMQOK of Clostridium acetobutylicum CbiM (M) (AAK79333) CbiQ (M) (AAK79335) CbiO (C) (AAK79336) CbiK (R?) (AAK79334)
Substrates: cobalt(2+)
Proteins: CA_C1368 (Q97JB8) - Putative ABC transporter ATP-binding protein CA_C1368 - Clostridium acetobutylicum (strain ATCC 824 / DSM 792 / JCM 1419 / IAM 19013 / LMG 5710 / NBRC 13948 / NRRL B-527 / VKM B-1787 / 2291 / W) - Cell membrane / Peripheral membrane protein; Q97JB9 - CbiQ - Clostridium acetobutylicum - 6 TMS - Membrane / Multi-pass membrane protein; Q97JC0 - CbiK - Clostridium acetobutylicum - 2 TMS - Membrane / Multi-pass membrane protein; Q97JC1 - CbiM - Clostridium acetobutylicum - 5 TMS - Membrane / Multi-pass membrane protein
PMIDs: 11466286
Pfam: PF01891, PF02361, PF00005, PF12370

3.A.1.23.3  Cobalt (Co2+) porter
Example: Cbi M(N)OQ of Geobacter sulfurreducens Cbi M(N) (D7AE13) CbiO (D7AE10) CbiQ (D7AE11) 3.A.1.24: The Methionine Uptake Transporter (MUT) Family (Similar to 3.A.1.3 and 3.A.1.12) [δ-Proteobacteria]
Substrates: cobalt(2+)
Proteins: D7AE13 - Cobalt transport protein CbiM - Geobacter sulfurreducens (strain DL-1 / KN400) - 8 TMS; D7AE10 - Cobalt ABC transporter, ATP-binding protein - Geobacter sulfurreducens (strain DL-1 / KN400); D7AE11 - Cobalt ABC transporter, membrane protein CbiQ - Geobacter sulfurreducens (strain DL-1 / KN400) - 6 TMS

3.A.1.23.4  The NikM2 (230 aas; 5 TMSs)/NikN2 (110 aas; 2 TMSs) pair is part or all of a nickel transporter. The crystal structure of NikM2 is known (PDB 4M5C; 4M58). It possesses an additional TMS at its N-terminal region not present on other ECF transporter of known structure, resulting in an extracellular N-terminus. The highly conserved N-terminal loop inserts into the center of NikM2 and occludes a region corresponding to the substrate-binding sites of the vitamin-specific S component. Nickel binds to NikM2 by coordination to four nitrogen atoms in Met1, His2 and His67. These nitrogens form a square-planar geometry, similar to that of the metal ion-binding sites in the amino-terminal Cu2+- and Ni2+-binding (ATCUN) motif (Yu et al. 2013). Constituents other than NikN2 and NikM2 are not known but may be required for activity (T. Eitinger, personal communication).
Example: NikM2N2 of Thermoanaerobacter tengcongensis (Caldanaerobacter subterraneus subsp. tengcongensis) [Bacteria, Firmicutes]
Substrates: nickel(2+)
Proteins: Q8R9C0 - Cobalamin biosynthesis protein CbiM - Thermoanaerobacter tengcongensis (strain DSM 15242 / JCM 11007 / NBRC 100824 / MB4) - 5 TMS; Q8R9C1 - Putative uncharacterized protein - Thermoanaerobacter tengcongensis (strain DSM 15242 / JCM 11007 / NBRC 100824 / MB4) - 2 TMS
Structures: 4M58, 4M5B, 4M5C

3.A.1.23.5  Putative Ni2+/Co2+ uptake porter, NikMNOQ (Yu et al. 2013).
Example: NikMNOQ of Thermoanaerobacter tengcongensis [Bacteria, Firmicutes]
Substrates: cobalt(2+), nickel(2+)
Proteins: Q8RD04 - Cobalamin biosynthesis protein CbiM - Thermoanaerobacter tengcongensis (strain DSM 15242 / JCM 11007 / NBRC 100824 / MB4) - 5 TMS; Q8RD05 - Putative uncharacterized protein - Thermoanaerobacter tengcongensis (strain DSM 15242 / JCM 11007 / NBRC 100824 / MB4) - 2 TMS; Q8RD06 - ABC-type cobalt transport system, permease component CbiQ and related transporters - Thermoanaerobacter tengcongensis (strain DSM 15242 / JCM 11007 / NBRC 100824 / MB4) - 5 TMS; TTE0246 (Q8RD07) - Putative ABC transporter ATP-binding protein TTE0246 - Caldanaerobacter subterraneus subsp. tengcongensis (strain DSM 15242 / JCM 11007 / NBRC 100824 / MB4) (Thermoanaerobacter tengcongensis) - Cell membrane / Peripheral membrane protein

3.A.1.23.6  Cobalt (Co2+) porter (Rodionov et al., 2006). CbiMN is a bipartite S-subunit with 8 TMSs (Siche et al. 2010). Dynamic interactions of CbiN and CbiM trigger activity of the transporter (Finkenwirth et al. 2019). Substrate binding (S) components rotate within the membrane to expose their binding pockets alternately to the exterior and the cytoplasm. In contrast to vitamin transporters, metal-specific systems rely on additional proteins with essential functions. CbiN, with two TMSs tethered by an extracytoplasmic loop of 37 amino-acid residues is the auxiliary component that temporarily interacts with the CbiMQO2 Co2+ transporter. CbiN induces Co2+ transport activity in the absence of CbiQO2 in cells producing the S component CbiM plus CbiN or a Cbi(MN) fusion. Finkenwirth et al. 2019 showed that any deletion in the CbiN loop abolished transport activity. Protein-protein contacts between segments of the CbiN loop and loops in CbiM were demonstrated, and an ordered structure of the CbiN loop was shown. The N-terminal loop of CbiM, containing three of four metal ligands was partially immobilized in wild-type Cbi(MN) but completely immobile in inactive variants with CbiN loop deletions. Thus, CbiM-CbiN loop-loop interactions facilitate metal insertion into the binding pocket (Finkenwirth et al. 2019).
Example: CbiMNOQ of Salmonella typhimurium CbiM (M) (Q05594) CbiN (Essential auxillary subunit) (Q05595) CbiO (C) (Q05596) CbiQ (M) (Q05598) [Bacteria, Proteobacteria]
Substrates: cobalt(2+)
Proteins: cbiM (Q05594) - Cobalt transport protein CbiM - Salmonella typhimurium (strain LT2 / SGSC1412 / ATCC 700720) - 6 TMS - Cell membrane / Multi-pass membrane protein; cbiN (Q05595) - Cobalt transport protein CbiN - Salmonella typhimurium (strain LT2 / SGSC1412 / ATCC 700720) - 2 TMS - Cell membrane / Multi-pass membrane protein; cbiO (Q05596) - Cobalt import ATP-binding protein CbiO - Salmonella typhimurium (strain LT2 / SGSC1412 / ATCC 700720) - Cell inner membrane / Peripheral membrane protein; cbiQ (Q05598) - Cobalt transport protein CbiQ - Salmonella typhimurium (strain LT2 / SGSC1412 / ATCC 700720) - 5 TMS - Cell membrane / Multi-pass membrane protein
PMIDs: 8501034, 11677609
Pfam: PF02553, PF00005, PF02361, PF01891

3.A.1.23.7  Ni2+, Co2+ uptake transporter, NikMNOQ (subunit sizes: NikMN, 347 aas, 9 TMSs; NikQ, 284 aas, 4 TMSs; NikO, 254 aas, 0 TMS. NikMN can take up Ni2+ without NikQ or NikO (Kirsch and Eitinger 2014).
Example: NikMNQO of Rhodobacter capsulatus NikMN (M; 9 TMSs) NikQ (M; 5 TMSs) NikO (C; 0 TMSs) [Bacteria, Proteobacteria]
Substrates: cobalt(2+), nickel(2+)
Proteins: nikMN (D5AQY8) - Fused nickel transport protein NikMN - Rhodobacter capsulatus (strain ATCC BAA-309 / NBRC 16581 / SB1003) - 9 TMS; nikQ (D5AQY7) - Nickel transport protein NikQ - Rhodobacter capsulatus (strain ATCC BAA-309 / NBRC 16581 / SB1003) - 5 TMS - Cell inner membrane / Multi-pass membrane protein; nikO (D5AQY6) - Nickel import ATP-binding protein NikO - Rhodobacter capsulatus (strain ATCC BAA-309 / NBRC 16581 / SB1003) - Cell inner membrane / Peripheral membrane protein

3.A.1.23.8  Ni2+/Co2+ uptake porter, CbiMNOQ (CbiM, 222 aas, 5 TMSs; CbiN, 103 aas, 2 TMSs; CbiO, 280 aas, 0 TMSs; CbiQ, 244 aas, 5 TMSs). CbiMN can take up Ni2+ without CbiO or CbiQ (Kirsch and Eitinger 2014).
Example: 3.A.1.24: The Methionine Uptake Transporter (MUT) Family (Similar to 3.A.1.3 and 3.A.1.12) [Bacteria, Proteobacteria, CbiMNOQ of Rhodobacter capsulatus CbiM (M) CbiN (M) CbiO (C) CbiQ (M)]
Substrates: cobalt(2+), nickel(2+)
Proteins: cbiM (D5AUZ9) - Cobalt transport protein CbiM - Rhodobacter capsulatus (strain ATCC BAA-309 / NBRC 16581 / SB1003) - 5 TMS - Cell inner membrane / Multi-pass membrane protein; cbiN (O68104) - Cobalt transport protein CbiN - Rhodobacter capsulatus (strain ATCC BAA-309 / NBRC 16581 / SB1003) - 2 TMS - Cell inner membrane / Multi-pass membrane protein; cbiO (O68106) - Cobalt import ATP-binding protein CbiO - Rhodobacter capsulatus (strain ATCC BAA-309 / NBRC 16581 / SB1003) - Cell inner membrane / Peripheral membrane protein; cbiQ (D5AUZ7) - Cobalt transport protein CbiQ - Rhodobacter capsulatus (strain ATCC BAA-309 / NBRC 16581 / SB1003) - 5 TMS - Cell inner membrane / Multi-pass membrane protein
Structures: 5X3X, 5X40

Subfamily 3.A.1.24: The Methionine Uptake Transporter (MUT) Family (Similar to 3.A.1.3 and 3.A.1.12)

3.A.1.24.1  The L- and D-methionine porter (also transports formyl-L-methionine) (Zhang et al., 2003). The 3.7A structure of MetNI has been solved. An allosteric regulatory mechanism operates at the level of transport activity so increased intracellular levels of the transported ligand stabilize an inward-facing, ATPase-inactive state of MetNI to inhibit further ligand translocation into the cell (Kadaba et al., 2008).ProteobacteriaMetNIQ (abc-yaeE-yaeC) of E. coli MetN (C) AAC73310 MetI (M) AAC73309 MetQ (R) AAC73308
Substrates: methionine
Proteins: metQ (P28635) - D-methionine-binding lipoprotein MetQ - Escherichia coli (strain K12); metN (P30750) - Methionine import ATP-binding protein MetN - Escherichia coli (strain K12); metI (P31547) - D-methionine transport system permease protein MetI - Escherichia coli (strain K12)
Structures: 3DHW, 3DHX, 4YAH, 3TUI, 3TUJ, 3TUZ, 6CVL
PMIDs: 9278503, 16738553, 7904973, 12169620, 12819857, 15919996, 1459951
Pfam: PF00005, PF09383, PF00528, PF03180

3.A.1.24.2  The L- and D-methionine porter (also transports methionine sulfoxide (Hullo et al., 2004)FirmicutesMetNPQ (YusCBA) of Bacillus subtilis MetN (C) CAB15264 MetP (M) CAB15263 MetQ (R) CAB15262
Substrates: L-methionine (R)-S-oxide residue, methionine
Proteins: metQ (O32167) - Methionine-binding lipoprotein MetQ - Bacillus subtilis (strain 168) - 1 TMS; metP (O32168) - Methionine import system permease protein MetP - Bacillus subtilis (strain 168) - 5 TMS - Cell membrane / Multi-pass membrane protein; metN (O32169) - Methionine import ATP-binding protein MetN - Bacillus subtilis (strain 168) - Cell membrane / Peripheral membrane protein
Structures: 4GOT
PMIDs: 9384377, 14990259
Pfam: PF00005, PF09383, PF00528, PF03180

3.A.1.24.3  The methionine porter, AtmBDE (Sperandio et al., 2007)bacteriaAtmBDE of Streptococcus mutans AtmB (R) (Q8K8K9) AtmD (C) (Q8K8K8) AtmE (M) (Q8K8K7)
Substrates: methionine
Proteins: Q8K8K7 - AtmE - Streptococcus pyogenes serotype M3 GN=atmE PE=3 SV=1 - 5 TMS - Membrane / Multi-pass membrane protein; metN (Q8K8K8) - Methionine import ATP-binding protein MetN - Streptococcus pyogenes serotype M3 (strain ATCC BAA-595 / MGAS315) - Cell membrane / Peripheral membrane protein; Q8K8K9 - AtmB - Streptococcus pyogenes serotype M3 GN=atmB PE=4 SV=1 - 1 TMS - Membrane / Multi-pass membrane protein
PMIDs: 12122206, 12799345
Pfam: PF03180, PF00005, PF09383, PF00528

3.A.1.24.4  L-Methionine uptake porter, MetQNI
Example: MetQNI of Corynebacterium glutamicum MetQ (R) (Q8NSN1) MetN (C) (Q8NSN2) MetI (M) (Q8NSN3) [Bacteria]
Substrates: L-methionine
Proteins: Q8NSN1 - ABC-type transporter, periplasmic component (ABC-type transport system, secreted lipoprotein component) - Corynebacterium glutamicum - 1 TMS; metN (Q8NSN2) - Methionine import ATP-binding protein MetN - Corynebacterium glutamicum (strain ATCC 13032 / DSM 20300 / JCM 1318 / BCRC 11384 / CCUG 27702 / LMG 3730 / NBRC 12168 / NCIMB 10025 / NRRL B-2784 / 534) - Cell membrane / Peripheral membrane protein; Q8NSN3 - ABC-type transporter, permease components - Corynebacterium glutamicum - 5 TMS - Membrane / Multi-pass membrane protein
PMIDs: 12948626
Pfam: PF03180, PF00005, PF09383, PF00528

3.A.1.24.5  L-Histidine uptake porter, MetIQN (Johnson et al. 2008)
Example: MetIQN of Pseudomonas aeruginosa MetI (M) (Q9HT69) MetQ (R) (Q9HT68) MetN (C) (Q9HT70) 3.A.1.25: The Biotin Uptake Transporter (BioMNY) Family [Proteobacteria]
Substrates: L-histidine
Proteins: PA5504 (Q9HT69) - D-methionine ABC transporter membrane protein - Pseudomonas aeruginosa (strain ATCC 15692 / PAO1 / 1C / PRS 101 / LMG 12228) - 5 TMS; PA5505 (Q9HT68) - Probable TonB-dependent receptor - Pseudomonas aeruginosa (strain ATCC 15692 / PAO1 / 1C / PRS 101 / LMG 12228); metN2 (Q9HT70) - Methionine import ATP-binding protein MetN 2 - Pseudomonas aeruginosa (strain ATCC 15692 / DSM 22644 / CIP 104116 / JCM 14847 / LMG 12228 / 1C / PRS 101 / PAO1)
Structures: 4K3F

3.A.1.24.6  Putative peptide transporter, PepABC. The three components of this system are encoded in an operon with a gene encoding a peptidase (Q04MS7), providing the only tentative evidence for the substrate transported. However the similarity with the methionine transporter of Streptococcus mutans (TC# 3.A.1.24.3) suggests that this porter may also be a methionine uptake porter.
Example: This and other ECF ABC families (3.A.1.18, 23, 25, 26, 28, 31 and 32) have been reviewed (Rempel et al. 2018). [Bacteria, Firmicutes, PepABC of Streptococcus pneumoniae PepA (R; 284 aas) PepB (C; 353 aas) PepC (M; 230 aas), 3.A.1.25: The Biotin Uptake Transporter (BioMNY) Family]
Substrates: peptide
Proteins: Q04MS8 - Lipoprotein - Streptococcus pneumoniae serotype 2 (strain D39 / NCTC 7466) - 1 TMS; Q04MS6 - ABC transporter, ATP-binding protein - Streptococcus pneumoniae serotype 2 (strain D39 / NCTC 7466); Q04MS5 - ABC transporter, permease protein, putative - Streptococcus pneumoniae serotype 2 (strain D39 / NCTC 7466) - 5 TMS - Membrane / Multi-pass membrane protein

Subfamily 3.A.1.25: The Biotin Uptake Transporter (BioMNY) Family

3.A.1.25.1  The biotin uptake porter (binding receptor lacking) (see also the VUT or ECF family; BioY; 2.A.88.1.1) (Rodionov et al., 2006; Hebbeln et al., 2007). BioN (the EcfT component of the biotin transporter) appears to be required for intramolecular signaling and subunit assembly (Neubauer et al., 2009).
Example: BioMNY of Rhizobium etli BioM (C) (226 aas; 0 TMSs; AAT52196) BioN (M) (202 aas; 5 TMSs; AAT52197) BioY )M) (189 aas; 6 TMSs; AAT52198) [Bacteria]
Substrates: biotin
Proteins: bioM (Q6GUB2) - Biotin transport ATP-binding protein BioM - Rhizobium etli (strain ATCC 51251 / DSM 11541 / JCM 21823 / NBRC 15573 / CFN 42); bioN (Q6GUB1) - Energy-coupling factor transporter transmembrane protein BioN - Rhizobium etli (strain ATCC 51251 / DSM 11541 / JCM 21823 / NBRC 15573 / CFN 42) - 4 TMS; bioY (Q6GUB0) - Biotin transporter BioY - Rhizobium etli (strain ATCC 51251 / DSM 11541 / JCM 21823 / NBRC 15573 / CFN 42) - 5 TMS - Cell outer membrane
PMIDs: 16099603
Pfam: PF02632, PF00005, PF02361

3.A.1.25.2  Putative biotin Ecf transporter, EcfSAA'T (function assigned based on genome context analyses).
Example: Putative Ecf transporter, EcfSAA'T, of Methanospirillum hungatei EcfS (M) (Q2FUL6) EcfA (C) (Q2FUL5) EcfA' (C) (Q2FUM0) EcfT (M) (Q2FNH6) [Archaea]
Substrates: biotin
Proteins: MHUN_RS16615 (Q2FUL6) - BioY protein - Methanospirillum hungatei (strain JF-1 / DSM 864) - 5 TMS; MHUN_RS16620 (Q2FUL5) - ABC transporter related protein - Methanospirillum hungatei (strain JF-1 / DSM 864); MHUN_RS16625 (Q2FUM0) - ABC transporter related protein - Methanospirillum hungatei (strain JF-1 / DSM 864); MHUN_RS16630 (Q2FNH6) - Putative uncharacterized protein - Methanospirillum hungatei (strain JF-1 / DSM 864) - 5 TMS
Pfam: PF02632, PF00005

3.A.1.25.3  Putative biotin Ecf transporter, EcfSAA'T (function assigned based on genome context analyses).
Example: The putative EcfSAA'T transporter of Methanocorpusculum labreanum Ecf5 (A2SPQ3) EcfA (A2SPQ4) EcfA' (A2SPQ5) EcfT (A2SPQ6) [Archaea]
Substrates: biotin
Proteins: MLAB_RS00695 (A2SPQ3) - BioY protein - Methanocorpusculum labreanum (strain ATCC 43576 / DSM 4855 / Z) - 5 TMS; MLAB_RS00700 (A2SPQ4) - ABC transporter related protein - Methanocorpusculum labreanum (strain ATCC 43576 / DSM 4855 / Z); MLAB_RS00705 (A2SPQ5) - ABC transporter related protein - Methanocorpusculum labreanum (strain ATCC 43576 / DSM 4855 / Z); MLAB_RS00710 (A2SPQ6) - Putative uncharacterized protein - Methanocorpusculum labreanum (strain ATCC 43576 / DSM 4855 / Z) - 5 TMS
Pfam: PF02632, PF00005

3.A.1.25.4  The biotin uptake system, BioMNY. The 3-d structure of the EcfS subunit, BioY, at 2.1Å resolution is known (Berntsson et al., 2012). BioY and ThiT from L. lactis show similar N-terminal structures for interaction with the ECF module but divergent C-terminal structures for substrate binding. BioY alone binds biotin but doesn''t transport it (Berntsson et al., 2012). Ala-Arg-Ser and Ala-Arg-Gly signatures in BioN are probably coupling sites to the two BioM ATPase subunits (Neubauer et al., 2011Neubauer et al., 2011).
Example: BioMNY of Lactococcus lactis BioM (A) (A2RI01) BioN (T) (A2RI03) BioY (S) (A2RMJ9) [Bacteria]
Substrates: biotin
Proteins: ecfA1 (A2RI01) - Energy-coupling factor transporter ATP-binding protein EcfA1 - Lactococcus lactis subsp. cremoris (strain MG1363); ecfT (A2RI03) - Energy-coupling factor transporter transmembrane protein EcfT - Lactococcus lactis subsp. cremoris (strain MG1363) - 6 TMS - Cell membrane / Multi-pass membrane protein; bioY (A2RMJ9) - Biotin transporter BioY - Lactococcus lactis subsp. cremoris (strain MG1363) - 5 TMS
Structures: 4DVE

3.A.1.25.5  Biotin/Riboflavin ECF transport system, EcfAA'T/RibU/BioY (Karpowich and Wang 2013).
Example: EcfAA''T/RibU/BioY of Thermatoga martima EcfA (C) (Q9WY65) EcfA'' (C) (Q9X1Z1) EcfT (M) (Q9X2I1) BioY (M) (Q9X1G6) RibU (M) (Q9WZQ6) [Bacteria]
Substrates: biotin, riboflavin
Proteins: ecfA2 (Q9WY65) - Energy-coupling factor transporter ATP-binding protein EcfA2 - Thermotoga maritima (strain ATCC 43589 / DSM 3109 / JCM 10099 / NBRC 100826 / MSB8) - Cell inner membrane / Peripheral membrane protein; ecfA1 (Q9X1Z1) - Energy-coupling factor transporter ATP-binding protein EcfA1 - Thermotoga maritima (strain ATCC 43589 / DSM 3109 / JCM 10099 / NBRC 100826 / MSB8); ecfT (Q9X2I1) - Energy-coupling factor transporter transmembrane protein EcfT - Thermotoga maritima (strain ATCC 43589 / DSM 3109 / JCM 10099 / NBRC 100826 / MSB8) - 6 TMS; ribU (Q9X1G6) - Riboflavin transporter RibU - Thermotoga maritima (strain ATCC 43589 / DSM 3109 / JCM 10099 / NBRC 100826 / MSB8) - 5 TMS; bioY (Q9WZQ6) - Biotin transporter BioY - Thermotoga maritima (strain ATCC 43589 / DSM 3109 / JCM 10099 / NBRC 100826 / MSB8) - 5 TMS
Structures: 2YZ2, 4HLU, 4ZIR, 5kbw, 5kc0, 5KC4

3.A.1.25.6  Riboflavin ECF transport system, EcfAA'T/RibU (Karpowich and Wang 2013).
Example: EcfAA'T/RibU of Streptococcus thermophilus EcfA (C) (Q5M244) EcfA' (C) (Q5M243) EcfT (M) (Q5M245) RibU (M) (Q5M614) 3.A.1.26: The Putative Thiamine Uptake Transporter (ThiW) Family [Bacteria]
Substrates: riboflavin
Proteins: ecfA2 (Q5M244) - Energy-coupling factor transporter ATP-binding protein EcfA2 - Streptococcus thermophilus (strain ATCC BAA-250 / LMG 18311) - Cell membrane / Peripheral membrane protein; ecfA1 (Q5M243) - Energy-coupling factor transporter ATP-binding protein EcfA1 - Streptococcus thermophilus (strain ATCC BAA-250 / LMG 18311) - Cell membrane / Peripheral membrane protein; ecfT (Q5M245) - Energy-coupling factor transporter transmembrane protein EcfT - Streptococcus thermophilus (strain ATCC BAA-250 / LMG 18311) - 6 TMS - Cell membrane / Multi-pass membrane protein; ribU (Q5M614) - Riboflavin transporter RibU - Streptococcus thermophilus (strain ATCC BAA-250 / LMG 18311) - 5 TMS

3.A.1.25.7  The riboflavin uptake system, BioMNY. BioM, EtcA, ATPase, 234 aas; BioN, EtcT, 190 aas, 5 TMSs; BioY, EtcS, 210 aas, 5 TMSs BioY can also function as a secondary carrier and is therefore listed separately under TC# 2.A.88.1.3. ATP-dependent conformational changes drive substrate capture and release when BioMNY are together in a complex (Finkenwirth et al. 2015).
Example: RibMNY of Rhodobacter capsulatus [Bacteria, Proteobacteria]
Substrates: riboflavin
Proteins: bioY (D5ARG8) - Biotin transporter BioY - Rhodobacter capsulatus (strain ATCC BAA-309 / NBRC 16581 / SB1003) - 5 TMS - Cell inner membrane / Multi-pass membrane protein; bioN (D5ARG9) - Energy-coupling factor transporter transmembrane protein BioN - Rhodobacter capsulatus (strain ATCC BAA-309 / NBRC 16581 / SB1003) - 3 TMS; bioM (D5ARH0) - Biotin transport ATP-binding protein BioM - Rhodobacter capsulatus (strain ATCC BAA-309 / NBRC 16581 / SB1003)
PMIDs: 20418398, 17301237
Pfam: PF02632

3.A.1.25.8  An ECF ABC transporter with 4 subunits, EcfS/EcfT/EcfA/EcfA'. EcfS is also called RibU; EcfT is also called CbiQ, EcfA is also called Cbi01, and EcfA' is also called Cbi02. This system can take up riboflavin and possibly other vitamins (Karpowich et al. 2015). ATP binding to the EcfAA' ATPases drives a conformational change that dissociates the S subunit from the EcfAA'T ECF module. Upon release from the ECF module, the RibU S subunit then binds the riboflavin transport substrate. S subunits for distinct substrates compete for the ATP-bound state of the ECF module (Karpowich et al. 2015). RibU appears to be capable of exporting riboflavin, FMN and FAD (Light et al. 2018).
Example: This and other ECF ABC families (3.A.1.18, 23, 25, 26, 28, 31 and 32) have been reviewed (Rempel et al. 2018). [Bacteria, Firmicutes, EcfSTAA' complex of LIsteria monocytogenes EcfS, RibU, 203 aas and 5 TMSs EcfT, CbiQ, 265 aas and 6 TMSs EcfA, Cbi01, 279 aas EcfA', Cbi02, 288 aas, 3.A.1.26: The Putative Thiamine Uptake Transporter (ThiW) Family]
Substrates: roseoflavin(1-), FMN, FAD, riboflavin
Proteins: ribU (Q8Y5W0) - Riboflavin transporter RibU - Listeria monocytogenes serovar 1/2a (strain ATCC BAA-679 / EGD-e) - 5 TMS - Cell membrane; lmo2599 (Q8Y456) - Energy-coupling factor transporter transmembrane protein EcfT - Listeria monocytogenes serovar 1/2a (strain ATCC BAA-679 / EGD-e) - 5 TMS; ecfA1 (Q71WH7) - Energy-coupling factor transporter ATP-binding protein EcfA1 - Listeria monocytogenes serotype 4b (strain F2365) - Cell membrane / Peripheral membrane protein; ecfA2 (Q71WH8) - Energy-coupling factor transporter ATP-binding protein EcfA2 - Listeria monocytogenes serotype 4b (strain F2365) - Cell membrane / Peripheral membrane protein

Subfamily 3.A.1.26: The Putative Thiamine Uptake Transporter (ThiW) Family

3.A.1.26.1  The putative ABC porter (COG4732), ThiW; 718 aas; 5 TMSs; domain order: M-C-C; plus the putative ATPase binding subunit, CbiQ homologue (binding receptor unknown) (Rodionov et al., 2009)
Example: ThiW/CbiQ of Chloroflexus aurantiacus ThiW MCC (SAA) (A9WGB0) CbiQ M (T) (A9WGA9) [Bacteria]
Substrates: thiazole
Proteins: A9WGA9 - Cobalt transport protein - Chloroflexus aurantiacus (strain ATCC 29366 / DSM 635 / J-10-fl) - 6 TMS; A9WGB0 - ThiW protein - Chloroflexus aurantiacus (strain ATCC 29366 / DSM 635 / J-10-fl) - 5 TMS - Cell outer membrane
Pfam: PF00005, PF09512, PF02361

3.A.1.26.2  ThiW homologue/CbiQ homologue (ThiW: 647 aas; M-C-C; 5-6TMSs) (Rodionov et al., 2009)
Example: ThiW/ChiQ of Methanocorpusculum labreanum ThiW MCC (SAA) (A2SPE8) CbiQ M (T) (A2SPE9) [Archaea]
Proteins: MLAB_RS00130 (A2SPE8) - ThiW - Methanocorpusculum labreanum (strain ATCC 43576 / DSM 4855 / Z) - 5 TMS; MLAB_RS00135 (A2SPE9) - Cobalt transport protein - Methanocorpusculum labreanum (strain ATCC 43576 / DSM 4855 / Z) - 7 TMS - Secreted
Pfam: PF00005, PF02361

3.A.1.26.3  ThiW homologue (711 aas; M-C-C) (No known binding receptor) plus a CbiQ homologue (Rodionov et al., 2009)
Example: ThiW/CbiQ homologues of Actinomyces odontolyticus ThiW MCC (SAA) (A7BAX2) CbiQ M (T) (A7BAX3) [Bacteria]
Proteins: A7BAX2 - ThiW - Actinomyces odontolyticus ATCC 17982 - 5 TMS - Cell membrane / Multi-pass membrane protein; A7BAX3 - Putative uncharacterized protein - Actinomyces odontolyticus ATCC 17982 - 4 TMS - Secreted
Pfam: PF00005, PF09991, PF02361

3.A.1.26.4  ThiW/CbiQ homologues (ThiW: 697 aas; M-C-C) (No known binding receptor) (Rodionov et al., 2009)
Example: ThiW/CbiQ homologues of Mycobacterium tuberculosis ThiW MCC (SAA) (P63399) CbiQ M (T) (P64997) [Bacteria]
Proteins: MT2388 (P63399) - Uncharacterized ABC transporter ATP-binding protein MT2388 - Mycobacterium tuberculosis (strain CDC 1551 / Oshkosh) - 5 TMS - Cell membrane / Multi-pass membrane protein; MT2387 (P64997) - Uncharacterized protein MT2387 - Mycobacterium tuberculosis (strain CDC 1551 / Oshkosh) - 3 TMS - Cell membrane / Multi-pass membrane protein
PMIDs: 9634230, 12218036
Pfam: PF00005, PF02361

3.A.1.26.5  ThiW/CbiQ/CbiO homologues (ThiW: 174 aas; 5 putative TMSs) (Rodionov et al., 2009)
Example: ThiW/CbiQ/CbiO homologues of Roseiflexus castenholzii ThiW (M) (S) (A7NRF9) CbiQ (M) (T) (A7NRG1) CbiO C-C (A-A) (A7NRG0) [Bacteria]
Substrates: thiamine(1+)
Proteins: A7NRF9 - ThiW - Roseiflexus castenholzii DSM 13941 - 5 TMS; A7NRG0 - ABC transporter related - Roseiflexus castenholzii (strain DSM 13941 / HLO8) - 2 TMS - Cell membrane / Multi-pass membrane protein; A7NRG1 - Cobalt transport protein - Roseiflexus castenholzii (strain DSM 13941 / HLO8) - 5 TMS
Pfam: PF09512, PF02361, PF00005

3.A.1.26.6  The ThiW/CbiQ/CbiO1/CbiO2 homologues (ThiW: 184 aas; 1-6 TMSs) (Rodionov et al., 2009)
Example: ThiW/CbiQ/CbiO1/CbiO2 homologues of Aeropyrum pernix ThiW M (S) (Q9Y974) CbiQ M (T) (Q9Y982) CbiO1 C (A) (Q9Y979) CbiO2 C (A) (Q9Y977) [Archaea]
Proteins: Q9Y974 - ThiW - Aeropyrum pernix - 5 TMS - Cell membrane / Multi-pass membrane protein; Q9Y977 - Putative uncharacterized protein - Aeropyrum pernix - Cell membrane / Multi-pass membrane protein; Q9Y979 - Putative uncharacterized protein - Aeropyrum pernix - Cell membrane / Multi-pass membrane protein; Q9Y982 - Putative uncharacterized protein - Aeropyrum pernix - 3 TMS - Cell membrane / Multi-pass membrane protein
PMIDs: 10382966
Pfam: PF09512, PF00005

3.A.1.26.7  The putative hydroxyethyl thiazole (biosynthetic precursor of thiamine) porter, ThiW-EcfA1-A2-EcfT (this is a group II ECF transporter which uses a universal energy-coupling module (EcfA1-EcfA2-EcfT) in many firmicutes; Rodionov et al., 2002).
Example: ThiW-EcfA1-EcfA2-EcfT of Enterococcus faecalis ThiW (M) (Q830K3) EcfA1 (C) (Q839D5) EcfA2 (C) (Q839D4) EcfT (M) (Q839D3) [Bacteria]
Substrates: 5-(2-hydroxyethyl)-1,3-thiazole
Proteins: Q830K3 - Putative uncharacterized protein - enterococcus faecalis - 5 TMS - Cell membrane / Multi-pass membrane protein; Q839D3 - Cobalt transport family protein - enterococcus faecalis - 6 TMS - Cell membrane / Peripheral membrane protein; ecfA2 (Q839D4) - Energy-coupling factor transporter ATP-binding protein EcfA2 - Enterococcus faecalis (strain ATCC 700802 / V583) - Cell membrane / Peripheral membrane protein; ecfA1 (Q839D5) - Energy-coupling factor transporter ATP-binding protein EcfA1 - Enterococcus faecalis (strain ATCC 700802 / V583) - Cell membrane / Peripheral membrane protein
PMIDs: 12663927
Pfam: PF09512, PF00005, PF12370, PF02361

3.A.1.26.8  Putative biotin Ecf transporter, EcfSAT
Example: Putative Ecf transpoter, EcfSAT, of Archaeoglobus fulgidus S-subunit (M) (O29098) A-subunit (C) (O29097) T-subunit (M) (O29096) [Archaea]
Substrates: biotin
Proteins: O29098 - Putative uncharacterized protein - Archaeoglobus fulgidus (strain ATCC 49558 / VC-16 / DSM 4304 / JCM 9628 / NBRC 100126) - 5 TMS; O29097 - Ribose ABC transporter, ATP-binding protein (RbsA-2) - Archaeoglobus fulgidus (strain ATCC 49558 / VC-16 / DSM 4304 / JCM 9628 / NBRC 100126) - 1 TMS; O29096 - Putative uncharacterized protein - Archaeoglobus fulgidus (strain ATCC 49558 / VC-16 / DSM 4304 / JCM 9628 / NBRC 100126) - 4 TMS
PMIDs: 9389475
Pfam: PF02632, PF00005, PF02367

3.A.1.26.9  The folate transporter, FolT/EcfAA''T (The 3-d structure is known to 3.0Å resolution (Xu et al. 2013; 4HUQ). This transporter uses the same ECF energy coupling complex (AA''T) as 3.A.1.28.2.
Example: FolT/EcfAA'T of Lactobacillus brevis FolT (M) (Q03S56) EcfA (C) (Q03PY6) EcfA' (C) (Q03PY7) EcfT (M) (Q03PY5) 3.A.1.27: The γ-Hexachlorocyclohexane (HCH) Family (Similar to 3.A.1.12 and 3.A.1.24) [Firmicutes]
Substrates: folic acid
Proteins: Q03S56 - Uncharacterized protein - Lactobacillus brevis (strain ATCC 367 / JCM 1170) - 5 TMS; ecfA2 (Q03PY6) - Energy-coupling factor transporter ATP-binding protein EcfA2 - Levilactobacillus brevis (strain ATCC 367 / BCRC 12310 / CIP 105137 / JCM 1170 / LMG 11437 / NCIMB 947 / NCTC 947) (Lactobacillus brevis) - Cell membrane / Peripheral membrane protein; ecfT (Q03PY7) - Energy-coupling factor transporter transmembrane protein EcfT - Levilactobacillus brevis (strain ATCC 367 / BCRC 12310 / CIP 105137 / JCM 1170 / LMG 11437 / NCIMB 947 / NCTC 947) (Lactobacillus brevis) - 6 TMS - Cell membrane / Multi-pass membrane protein; ecfA1 (Q03PY5) - Energy-coupling factor transporter ATP-binding protein EcfA1 - Levilactobacillus brevis (strain ATCC 367 / BCRC 12310 / CIP 105137 / JCM 1170 / LMG 11437 / NCIMB 947 / NCTC 947) (Lactobacillus brevis) - Cell membrane / Peripheral membrane protein
Structures: 4HUQ, 4HZU, 4RFS

3.A.1.26.10  ATP-dependent folic acid uptake porter, FolT/EcfT/EcfA1/EcfA2. The crystal structure of FolT has been solved to 3.2 Å resolution in substrate-bound and free conformations, revealing a potential gating mechanism (Zhao et al. 2015).
Example: FolT/EcfT/EcfA1/EcfA2 of Enterococcus faecalis FolT, 182 aas, 5 TMSs EcfT, 264 aas, 6 TMSs EcfA1, 279 aas EcfA2, 289 aas [Bacteria, Firmicutes]
Substrates: folic acid
Proteins: S7VJD6 - Folate ECF transporter - Enterococcus faecalis 10244 - 5 TMS; I7BV49 - Energy-coupling factor transporter transmembrane protein EcfT - Enterococcus faecalis D32 - 6 TMS - Cell membrane / Multi-pass membrane protein; ecfA1 (Q839D5) - Energy-coupling factor transporter ATP-binding protein EcfA1 - Enterococcus faecalis (strain ATCC 700802 / V583) - Cell membrane / Peripheral membrane protein; ecfA2 (Q839D4) - Energy-coupling factor transporter ATP-binding protein EcfA2 - Enterococcus faecalis (strain ATCC 700802 / V583) - Cell membrane / Peripheral membrane protein
PMIDs: 12663927
Pfam: PF00005, PF12370

3.A.1.26.11  Putative pantothenate uptake porter, PanT/EcfA/EcfA'/EcfT (Rodionova et al. 2015).
Example: Putative ABC (Ecf) pantothenate transporter of Ktedonobacter racemifer PanT, (M, substrate binding subunit) EcfA, (C) EcfA', (C) EcfT, (M, transducer subunit) [Bacteria, Chloroflexi]
Substrates: pantothenate
Proteins: D6TJP8 - Uncharacterized protein - Ktedonobacter racemifer DSM 44963 - 5 TMS; D6TJP9 - ABC transporter related protein - Ktedonobacter racemifer DSM 44963; D6TJQ0 - ABC transporter related protein - Ktedonobacter racemifer DSM 44963; D6TJQ1 - Cobalt transport protein - Ktedonobacter racemifer DSM 44963 - 6 TMS

3.A.1.26.12  Chloroplast heavy metal ion uptake porter with at least two components, ABCI10, 271 aas (C) and ABCI12, 391 aas (M), present in the inner chloroplast envelope. Loss of ABCI10 and ABCI11 gene products in Arabidopsis leads to dwarfed, albino plants showing impaired chloroplast biogenesis and deregulated metal homeostasis. The membrane-intrinsic protein ABCI12 may be the interaction partner for ABCI10. Thus, ABCI12 may insert into the chloroplast inner envelope membrane with five or six predicted TMSs (Voith von Voithenberg et al. 2019).
Example: 3.A.1.27: The γ-Hexachlorocyclohexane (HCH) Family (Similar to 3.A.1.12 and 3.A.1.24) [Eukaryota, Viridiplantae, ABCI10 and ABC12 of Arabidopsis thaliana]
Substrates: metal cation
Proteins: ABCI10 (Q8H1R4) - ABC transporter I family member 10 - Arabidopsis thaliana (Mouse-ear cress); ABCI12 (Q944H2) - Protein ABCI12, chloroplastic - Arabidopsis thaliana (Mouse-ear cress) - 6 TMS

Subfamily 3.A.1.27: The γ-Hexachlorocyclohexane (HCH) Family (Similar to 3.A.1.12 and 3.A.1.24)

3.A.1.27.1  The γ-hexachlorocyclohexane (γHCH) uptake permease, LinKLMN (most similar to 3.A.1.12.4, the QAT family) (Endo et al., 2007)BacteriaLinKLMN of Sphingobium japonicum LinK (M) (BAF51698) LinL (C) (BAF51699) LinM (R) (BAF51700) LinN (lipoprotein) (BAF51701)
Substrates: gamma-hexachlorocyclohexane
Proteins: A4PCH7 - Putative innermembrane component of ABC transporter system aka LinK - Sphingobium japonicum - 6 TMS; A4PCH8 - Putative ATPase component of ABC transporter system aka LinL - Sphingobium japonicum - 1 TMS; A4PCH9 - Putative periplasmic protein aka LinM - Sphingobium japonicum - 1 TMS; A4PCI0 - Putative lipoprotein aka LinN - Sphingobium japonicum - 1 TMS
PMIDs: 17369300
Pfam: PF02405, PF03886, PF00005, PF02470

3.A.1.27.2  The chloroplast lipid (Trigalactosyl acyl glycerol (TDG)) transporter, Tdg1,2,3 (Lu et al., 2007). Lipids such as mono- and digalactolipids are synthesized in the endoplasmic reticulum (ER) of plant cells and transferred to the thylakoid membranes of chloroplasts. Mutations in an outer chloroplastic envelope protein with 350 aas and 7 putative TMSs in the last 250 residues may catalyze translocation as part of a lipid transfer complex (Xu et al., 2003).Plant ChloroplastTdg 1,2,3 of Arabidopsis thaliana: Tdg1 (M) (Q8L4R0) Tdg2 (R) (Q3EB35) Tdg3 (C) (Q9AT00)
Proteins: TGD1 (Q8L4R0) - Protein TRIGALACTOSYLDIACYLGLYCEROL 1, chloroplastic - Arabidopsis thaliana (Mouse-ear cress) - 5 TMS - Plastid / Multi-pass membrane protein; TGD3 (Q9AT00) - Protein TRIGALACTOSYLDIACYLGLYCEROL 3, chloroplastic - Arabidopsis thaliana (Mouse-ear cress) - Plastid / Multi-pass membrane protein; TGD2 (Q9LTR2) - Protein TRIGALACTOSYLDIACYLGLYCEROL 2, chloroplastic - Arabidopsis thaliana (Mouse-ear cress) - 1 TMS - Plastid / Single-pass membrane protein
PMIDs: 12743031, 11130712, 14593172, 19423640, 16199613, 18431481, 18689504, 18299247, 10819329, 12177442, 12938931, 12766230, 12663546, 11346655, 17938172
Pfam: PF02405, PF02470, PF00005

3.A.1.27.3  ABC transporter maintaining outer membrane (OM) lipid asymmetry, MlaABCDEF (Malinverni and Silhavy, 2009).
Example: MlaABCDEF of E. coli MlaA, OM lipoprotein component (251aas) (P76506) MlaB, cytoplasmic STAS component (97aas) (P64602) MlaC, periplasmic binding receptor (R) (211aas) (P0ADV7) MlaD, anchored periplasmic binding receptor (R) (183aas) (P64604) MlaE, inner membrane permease component (M) (260aas) (P64606) MlaF, ATP binding protein (C) (269aas) (P63386) [Actinobacteria]
Substrates: phospholipid, tetracycline, drug
Proteins: mlaC (P0ADV7) - Intermembrane phospholipid transport system binding protein MlaC - Escherichia coli (strain K12) - 1 TMS - Periplasm; mlaF (P63386) - Intermembrane phospholipid transport system ATP-binding protein MlaF - Escherichia coli (strain K12); mlaB (P64602) - Intermembrane phospholipid transport system binding protein MlaB - Escherichia coli (strain K12); mlaD (P64604) - Intermembrane phospholipid transport system binding protein MlaD - Escherichia coli (strain K12) - 1 TMS - Cell inner membrane / Single-pass type II membrane protein / Periplasmic side; mlaE (P64606) - Intermembrane phospholipid transport system permease protein MlaE - Escherichia coli (strain K12) - 5 TMS - Cell inner membrane / Multi-pass membrane protein; mlaA (P76506) - Intermembrane phospholipid transport system lipoprotein MlaA - Escherichia coli (strain K12) - 2 TMS - Cell outer membrane / Lipid-anchor
Structures: 5UWA, 6GKI
PMIDs: 9205837, 9278503, 16738553, 19383799, 15919996
Pfam: PF04333, PF01740, PF05494, PF02470, PF02405, PF00005

3.A.1.27.4  The cholesterol uptake porter (Mohn et al., 2008). Takes up cholesterol, 5-α-cholestanol, 5-α-cholestanone, β-sitosterol, etc. (It is not established that all of these proteins comprise the system or that other gene products are not involved.)
Example: Cholesterol uptake porter of Rhodococcus jostii YrbE4A (ro04696; 254aas; 5-6 TMSs) (M) (Q0S7K4) YrbE4B (ro04697; 283aas; 5 TMSs) (M) (Q0S7K3) MceE4A (ro04698; 391aas; 1 N-terminal TMS) (R) (Q0S7K2) MceE4B (ro04699; 338aas; 1 N-terminal TMS) (R) (Q0S7K1) MlkA (ro01974; 363aas; 0 TMSs) (C) (Q0SFA1) MlkB (ro01744; 346aas; 0 TMSs) (C) (Q0SD37) [Actinobacteria]
Substrates: cholesterol
Proteins: Q0S7K1 - MCE family protein - rhodococcus sp. (strain rha1) - 1 TMS - Cell inner membrane / Peripheral membrane protein / Cytoplasmic side; Q0S7K2 - MCE family protein - rhodococcus sp. (strain rha1) - 1 TMS - Cell inner membrane / Peripheral membrane protein / Cytoplasmic side; Q0S7K3 - Putative uncharacterized protein - rhodococcus sp. (strain rha1) - 5 TMS - Cell inner membrane / Peripheral membrane protein / Cytoplasmic side; Q0S7K4 - Putative uncharacterized protein - rhodococcus sp. (strain rha1) - 5 TMS - Cell inner membrane / Peripheral membrane protein / Cytoplasmic side; Q0SD37 - ABC superfamily, ATP-binding component - rhodococcus sp. (strain rha1) - Membrane / Single-pass type III membrane protein; Q0SFA1 - Probable bifunctional ABC transport system - rhodococcus sp. (strain rha1) - 1 TMS - Membrane / Single-pass type III membrane protein
PMIDs: 17030794
Pfam: PF02405, PF02470, PF00005

3.A.1.27.5  The Mce/Yrb/Mlk (Mammalian cell entry) ABC-type putative steroid uptake transporter (involved in several aspects of mycobacterial pathogenesis) (Mohn et al., 2008; Joshi et al., 2006).
Example: The Mce transporter of Mycobacterium tuberculosis H37Rv YrbE4A (M) (254aas; 6 TMSs) (O53546) YrbE4B (M) (280aas; 5 TMSs) (O53545) MceA (R) (242aas; 1 TMS) (O06356) MceB (R) (244aas; 1 TMS) (O07422) Mlk (C) (Mkl; MceG; 359aas; 0 TMSs) (P63357) [Bacteria]
Substrates: lipid, steroid
Proteins: O06356 - CONSERVED HYPOTHETICAL MCE ASSOCIATED ALANINE AND VALINE RICH PROTEIN - mycobacterium tuberculosis - 1 TMS - Cell inner membrane / Multi-pass membrane protein; Rv0178 (O07422) - PROBABLE CONSERVED MCE ASSOCIATED MEMBRANE PROTEIN - mycobacterium tuberculosis - 1 TMS; O53545 - CONSERVED HYPOTHETICAL INTEGRAL MEMBRANE PROTEIN YRBE4B - mycobacterium tuberculosis - 5 TMS - Cell inner membrane / Multi-pass membrane protein; yrbE4A (O53546) - CONSERVED HYPOTHETICAL INTEGRAL MEMBRANE PROTEIN YRBE4A - mycobacterium tuberculosis - 6 TMS - Cell inner membrane / Multi-pass membrane protein; mceG (P63357) - Mce transport system ATP-binding protein MceG - Mycobacterium tuberculosis (strain CDC 1551 / Oshkosh) - 1 TMS - Cell inner membrane / Multi-pass membrane protein
PMIDs: 9634230, 12368430, 12218036
Pfam: PF02405, PF00005